# 4,4'-diapophytoene:FAD oxidoreductase
KEGG reaction R09744

## Equation
4,4'-Diapophytofluene + FAD <=> 4,4'-Diapo-zeta-carotene + FADH2

## Compounds
  FAD (C00016, C27H33N9O15P2)
  FADH2 (C01352, C27H35N9O15P2)
  4,4'-Diapophytofluene (C19840, C30H46)
  4,4'-Diapo-zeta-carotene (C19841, C30H44)

## Substrate-product pairs
  FAD / FADH2 (RC00126)
  4,4'-Diapophytofluene / 4,4'-Diapo-zeta-carotene (RC01214)

## Enzymes
  4,4'-diapophytoene desaturase (4,4'-diapolycopene-forming) (EC 1.3.8.2)

## Orthologs
  4,4'-diapophytoene desaturase (crtN, K10209)

## Cross-references
  RHEA: 31402
